# Minocycline (PW124523)

Organism: Homo sapiens
Category: Drug Action

## Compounds and other labels in the diagram
Minocycline; Protein

## Summary
Minocycline is a tetracycline antibiotic drug that is used topically to treat inflammatory lesions caused by the bacteria acne vulgaris. Similarly to other tetracyclines this drug acts by suppressing the growth of the bacteria it is acting on by inhibiting protein synthesis. Minocycline binds to the 30s subunit of the bacterial ribosome which prevents aminoacyl-tRNA from binding to the A site of the mRNA ribosome complex. This prevents the protein translation process in the bacteria and therefore the protein synthesis.

## References
PMID 14723559